Gm14005: innate immunity interactions
Curated in InnateDB. Organism: Mus musculus.

- Rela (p65) physically associates with the Gm14005 enhancer (physical association; Gm14005 DNA). chromatin immunoprecipitation assay, macrophage, bone marrow, PMID 23932714